Leukotriene C4
Cavia, Comparative Toxicogenomics Database, MeSH D017997

Effects on cell and tissue processes:
- [CI 949 results in decreased histamine secretion mediated by immunoglobulin] which results in decreased secretion of Leukotriene C4, in Lung (PMID 1966908)
